Short-term response to oxidative stress
Reactive oxygen species and its role in pathogenesis and resistance to therapy in acute myeloid leukemia. Jamshid Sorouri Khorashad, et al. Cancer Drug Resist. 2024;7(NA). PMC10905166, F1

Short-term response to oxidative stress. The initial response to oxidative stress primarily relies on the activity of antioxidant molecules, which donate electrons to ROS to reduce the oxidative state. To continue functioning as antioxidants, these molecules must be replenished, by receiving electrons from NADPH. ROS, through the oxidation of cysteine residues on the ATM protein, leads to increased ATM activity. In turn, ATM activates the G6PD enzyme, which enhances the production of NADPH from NADP+. This process has two immediate consequences: the generation of more NADPH and the redirection of glucose-6-phosphate from oxidative phosphorylation in the mitochondria to the nucleotide synthesis pathway. Consequently, this results in reduced ROS production. Additionally, ROS has a direct impact on mitochondria by oxidizing cysteine residues in complexes I, III, and IV, leading to decreased oxidative phosphorylation. ROS: Reactive oxygen species; NADPH: nicotinamide adenine dinucleotide phosphate; ATM: Ataxia Telangiectasia Mutated; G6PD: glucose-6-phosphate dehydrogenase; NADP+: nicotinamide adenine dinucleotide phosphate
